dihydrobiochanin-A:NADP+ delta2-oxidoreductase
KEGG reaction R02954

Equation
Dihydrobiochanin A + NADP+ <=> Biochanin A + NADPH + H+

Compounds
  NADPH (C00005, C21H30N7O17P3)
  NADP+ (C00006, C21H29N7O17P3)
  H+ (C00080, H)
  Biochanin A (C00814, C16H12O5)
  Dihydrobiochanin A (C02675, C16H14O5)

Substrate-product pairs
  NADPH / NADP+ (RC00001)
  Biochanin A / Dihydrobiochanin A (RC00805)

Pathways
  Isoflavonoid biosynthesis (map00943)

Enzymes
  biochanin-A reductase (EC 1.3.1.46)

Comment
  biochanin-A reductase

Cross-references
  RHEA: 12820
